Relations of Homo sapiens EIF4G2 in PhosphoSitePlus, through Pathway Commons

EIF4G2 has its phosphorylation controlled by CDK1 [PMID 15302935, 16964243, 17924679, 18088087, 18452278, 18491316 and 38 more]; CSNK2A1 [PMID 20068231, 20363803, 21406692, 29530922].